hydroxy-3-indolylmethylglucosinolate O-methyltransferase
KEGG ortholog K22703
Symbol: IGMT
EC: 2.1.1.-

Reactions catalysed
* 4-Hydroxyglucobrassicin + S-Adenosyl-L-methionine <=> 4-Methoxyglucobrassicin + S-Adenosyl-L-homocysteine (R13772)

Pathways
* Glucosinolate biosynthesis (map00966)

Genes in model organisms
* Arabidopsis thaliana (thale cress): IGMT1, IGMT3, IGMT2, IGMT4, IGMT5

References
* Pfalz M et al. Metabolic engineering in Nicotiana benthamiana reveals key enzyme functions in Arabidopsis indole glucosinolate modification. Plant Cell 23:716-29 (2011) PMID:21317374
